Candidate Homo sapiens genes, from OCR of the figure and alias matching: RPL29, CYP19A1

Caption: (A) Diagram of the interactions of various events in the compiled network of 4 AOPs. Blue nodes are molecular initiating events, black nodes are key events, and yellow are adverse outcomes. Numbers represent the indices of the events in the AOPwiki. Information on each node is available at aopwiki.org/events/xxx, where xxx is the index in the node. (B) Diagram of the curated AOP network presented in panel A with indirect interactions removed and events with the same functional consequences collapsed into a single node. (C) Diagram of the quantitative model based on the curated AOP network presented in panel B. Highlighted in red are the nodes for which we have obtained data, with the dose/dose response relationships indicated by red arrows.
Paper: Stochastically modeling multiscale stationary biological processes. Michael A. Rowland, et al. PLoS One. 2019;14(12):e0226687. PMC6932771, Fig 2
Pathway figure: Stochastically modeling multiscale stationary biological processes
